A human disease entry

Genes
- EVC1 (EvC ciliary complex subunit 1)
- EVC2 (EvC ciliary complex subunit 2)

Pathways
- Hedgehog signaling pathway (hsa04340)

Networks
- HH signaling (nt06501)

This disease is Ellis-van Creveld syndrome.
KEGG disease H00503
Category: Congenital malformation

Ellis-van Creveld syndrome (EVC) is an autosomal recessive disorder of bone growth. Individuals with this condition have short ribs, postaxial polydactyly, and dysplastic teeth and nails. Congenital cardiovascular malformations are seen in 60% of the cases. Loss-of-function mutations in EVC1 or EVC2 genes and resulting hedgehog signaling defects are causative of this disease.

Classification
- Human diseases in ICD-11 classification > 20 Developmental anomalies > Multiple developmental anomalies or syndromes > LD27  Syndromes with skin or mucosal anomalies as a major feature
- Pathway-based classification of diseases > Signal transduction > nt06501  HH signaling

Cross-references
- ICD-11: LD27.0Y
- MeSH: D004613
- OMIM: 225500

References
- Baujat G and Le Merrer M. Ellis-van Creveld syndrome. Orphanet J Rare Dis 2:27 (2007) doi:10.1186/1750-1172-2-27
- Ruiz-Perez VL and Goodship JA. Ellis-van Creveld syndrome and Weyers acrodental dysostosis are caused by cilia-mediated diminished response to hedgehog ligands. Am J Med Genet C Semin Med Genet 151C:341-51 (2009) doi:10.1002/ajmg.c.30226
- Ruiz-Perez VL et al. Mutations in a new gene in Ellis-van Creveld syndrome and Weyers acrodental dysostosis. Nat Genet 24:283-6 (2000) doi:10.1038/73508
